Compound: 5-Dehydro-D-gluconate
KEGG compound C01062
Also called: 5-Dehydrogluconate

## Properties
- Formula: C6H10O7
- Exact mass: 194.0427
- Mol weight: 194.14

## Reactions
- D-Gluconic acid + NAD+ <=> 5-Dehydro-D-gluconate + NADH + H+ (R01738, EC 1.1.1.69)
- D-Gluconic acid + NADP+ <=> 5-Dehydro-D-gluconate + NADPH + H+ (R01740, EC 1.1.1.69)
- L-Idonate + NAD+ <=> 5-Dehydro-D-gluconate + NADH + H+ (R05683, EC 1.1.1.264, 1.1.1.366)
- L-Idonate + NADP+ <=> 5-Dehydro-D-gluconate + NADPH + H+ (R05684, EC 1.1.1.264)
- 5-Dehydro-D-gluconate + NADP+ <=> 2,5-Didehydro-D-gluconate + NADPH + H+ (R08879, EC 1.1.1.215)

## Cross-references
- PubChem: 4301
- ChEBI: 17426 180368
- J-GLOBAL: J92.813E
